MNXR172019: 6,7-dihydropteridine reductase

Reaction: 6,7-Dimethyl tetrahydropterin (MNXM1099594) + NADP(+) (MNXM5) = Quinonoid 6,7-dimethyl dihydropterin (MNXM1099595) + NADPH (MNXM738702)
Not balanced or not checked.
Compounds:
- 6,7-Dimethyl tetrahydropterin (MNXM1099594; sabiorkM:29849)
- NADP(+) (MNXM5; chebi:58349), C21H25N7O17P3, charge -3, SMILES NC(=O)C1=CC=C[N+]([C@@H]2O[C@H](COP(=O)([O-])OP(=O)([O-])OC[C@H]3O[C@@H](N4C=NC5=C4N=CN=C5N)[C@H](OP(=O)([O-])[O-])[C@@H]3O)[C@@H](O)[C@H]2O)=C1
- Quinonoid 6,7-dimethyl dihydropterin (MNXM1099595; sabiorkM:29850)
- NADPH (MNXM738702; chebi:57783), C21H26N7O17P3, charge -4, SMILES NC(=O)C1=CN([C@@H]2O[C@H](COP(=O)([O-])OP(=O)([O-])OC[C@H]3O[C@@H](N4C=NC5=C4N=CN=C5N)[C@H](OP(=O)([O-])[O-])[C@@H]3O)[C@@H](O)[C@H]2O)C=CC1
EC numbers: 1.5.1.34 (6,7-dihydropteridine reductase)

The same reaction in each source database:
- SABIO-RK 14108: H+ + NADPH + Quinonoid 6,7-dimethyl dihydropterin = NADP+ + 6,7-Dimethyl tetrahydropterin
